TRAF4
Type: protein
Organism: Homo sapiens
Identifier: Q9BUZ4
Protein name: TNF receptor-associated factor 4

Curated causal relations that act on it:
- Ub:E2 (complex: E2 conjugating enzyme, Ubiquitin) up-regulates the activity of TRAF4 by ubiquitination.
  Evidence (PMID 34199813; Homo sapiens): The ubiquitination process is mediated sequentially by three classes of enzymes consisting of a Ub-activating enzyme E1, a Ub-conjugating enzyme E2, and a Ub ligase E3. Ub is first activated by E1 in an adenosine 5′-triphosphate (ATP)-dependent manner t
- CHUK (Inhibitor of nuclear factor kappa-B kinase subunit alpha) down-regulates TRAF4 by phosphorylation at Ser426 (KPGTWRGsLDESSLG).
  Evidence (PMID 22547678; Homo sapiens): Traf4 is atypical within its family because it is the only traf family member to negatively regulate innate immune signaling. Ikk_'s phosphorylation of serine-426 on traf4 was required for this negative regulation.